Caption: TRIM37 represses gene expression through a non-canonical PRC1/2-mediated silencing pathway. (Left) The canonical model for PRC1/2-mediated gene silencing. PRC2 first interacts with the promoter and catalyzes H3K27 trimethylation using the PRC2 subunit and histone methyltransferase EZH2. The H3K27 trimethylation mark is then recognized by PRC1 followed by RNF2-catalyzed H2A mono-ubiquitination. (Right) TRIM37-mediated target gene silencing. TRIM37 associates with PRC2 and promotes extensive changes in gene expression that include the silencing of multiple tumor suppressors. TRIM37 is also required for PRC1 occupancy, which presumably is mediated by PRC2 as in the canonical pathway.
Paper: TRIMming down tumor suppressors in breast cancer. Sanchita Bhatnagar, et al. Cell Cycle. 2015 May 1;14(9):1345-1346. PMC4615100, F1
Pathway figure: TRIM37 represses gene expression through a non-canonical PRC1/2-mediated silencing pathway
